Increased the delayed and early afterdepolarizations
Key event 2285, AOP-Wiki

Level of organisation: Cellular
Upstream events: Increased Intracellular cAMP Levels
Downstream events: Occurrence, cardiac arrhythmia

Part of:
- β-adrenergic receptor agonists leading to arrhythmias. (AOP 554, as key event)